1-Aminopropan-2-ol (cpd19039) in ModelSEED biochemistry

formula C3H10NO, charge 1, mass 75.0; SMILES C[C@@H](O)C[NH3+]; InChIKey HXKKHQJGJAFBHI-GSVOUGTGSA-O

Synonyms: (R)-1-aminopropan-2-ol; (R)-1-aminopropanol; 1-Amino-2-propanol; 1-amino-2-propanol; 1-amino-propan-2-ol; 3-amino-2-propanol; D-1-amino-2-propanol; D-1-aminopropan-2-ol

KEGG C05771; MetaCyc 1-AMINO-PROPAN-2-OL; BiGG appl

Formed in:
- H2O + Adenosyl cobinamide <=> Adenosylcobyric acid + 1-Aminopropan-2-ol (rxn20710, EC 3.5.1.90)
- H2O + a cobinamide <=> 1-Aminopropan-2-ol + an upper-ligand--cobyrate (rxn60678)
Consumed in:
- ATP + Adenosylcobyric acid + 1-Aminopropan-2-ol <=> ADP + Phosphate + H+ + Adenosyl cobinamide (rxn19001, EC 6.3.1.10)
- NAD + 1-Aminopropan-2-ol <=> NADH + H+ + Aminoacetone (rxn19164, EC 1.1.1.75)
- 6 NH3 + Cobyrinate + 1-Aminopropan-2-ol <=> 7 H2O + 2 H+ + Cobinamide (rxn39476)
- ATP + 1-Aminopropan-2-ol <=> ADP + H+ + (R)-1-Aminopropan-2-yl phosphate (rxn46991)